Drug: Adenine, sodium citrate hydrate, citric acid hydrate, glucose and potassium phosphate, monobasic
KEGG drug D08741
Also called: CPDA solution; Karmi CA (TN)

Properties:
Component: Adenine, Sodium citrate hydrate, Citric acid hydrate, Glucose, Sodium phosphate, monobasic

Efficacy:
Blood preservation

Classification:
Therapeutic category of drugs in Japan > 3  Agents affecting metabolism > 33  Blood and body fluid agents > 333  Anticoagulants > 3339  Others

Comment:
Therapeutic category: 3339
Product: D08741<JP>

Cross-references:
PubChem: 96025424
